MNXR155981: Dolichyl-phosphate(11subunits)D-mannosyltransferase

Reaction: Dolichylphosphate(11subunits)D-mannose + GDP = Dolichol(11subunits)phosphate + GDP-alpha-D-mannose
Not balanced or not checked.
Compounds:
- Dolichylphosphate(11subunits)D-mannose (MNXM1092910; biggM:dol11manp)
- GDP (MNXM1103285; chebi:58189), C10H12N5O11P2, charge -3, SMILES NC1=NC2=C(N=CN2[C@@H]2O[C@H](COP(=O)([O-])OP(=O)([O-])[O-])[C@@H](O)[C@H]2O)C(=O)N1
- Dolichol(11subunits)phosphate (MNXM1092916; biggM:dolp11)
- GDP-alpha-D-mannose (MNXM1104188; chebi:57527), C16H23N5O16P2, charge -2, SMILES NC1=NC2=C(N=CN2[C@@H]2O[C@H](COP(=O)([O-])OP(=O)([O-])O[C@H]3O[C@H](CO)[C@@H](O)[C@H](O)[C@@H]3O)[C@@H](O)[C@H]2O)C(=O)N1

The same reaction in each source database:
- BiGG DOL11PMT (Dolichyl-phosphate(11subunits)D-mannosyltransferase): GDP C10H12N5O11P2 + Dolichylphosphate(11subunits)D-mannose = GDP-D-mannose + Dolichol(11subunits)phosphate
